ANPEP: pathway-derived functional interactions
Reactome functional interaction network. Organism: Homo sapiens.

ANPEP acts on [catalysis] AGT.
ANPEP is acted on by [expression control] ETS1, ETS2, FLI1, KCNH2, MYB.